N6,N6-Dimethyladenosine
KEGG compound C03416

Properties:
- Formula: C12H17N5O4
- Exact mass: 295.1281
- Mol weight: 295.29

Cross-references:
- CAS: 2620-62-4
- PubChem: 6245
- ChEBI: 28284
- PDB-CCD: 26A[PDBj]
- J-GLOBAL: J108.278G
